A drug group

[Class]
Cardiovascular agent
DG01575  Calcium channel blocker
DG01573  Calcium channel T type blocker
Metabolizing enzyme substrate
DG01644  CYP2D6 substrate

This drug group is Flunarizine.
KEGG drug group DG01006

[Members]
D07971  Flunarizine (INN)
D01303  Flunarizine hydrochloride (JAN/USAN)

[Comment]
ATC code: N07CA03
